# L-Lyxose Degradation (SMP0002112, PW002100)

Organism: Escherichia coli
Category: Metabolite Pathway / Metabolic

## Summary
L-lyxose is a sugar and a monosaccharide containing five carbon atoms and aldehyde group. Wild-type E.coli can't utilize L-lyxose as its source of carbon and energy. In mutated E.coli, it can metabolize l-lyxose through utilization of enzymes of the rhamnose, arabinose and 2,3-diketo-L-gulonate systems. β-L-lyxopyranose enter cell by L-rhamnose-proton symporter, then convert to l-xylulose by L-rhamnose isomerase. L-xylulose is further metabolized to L-xylulose-5-phosphate with energy ATP. Putative L-ribulose-5-phosphate 3-epimerase can convert L-xylulose -5-phosphate to L-ribulose 5-phosphate, and L-ribulose 5-phosphate 4-epimerase can catalyze L-ribulose 5-phosphate to xylulose 5-phosphate for further pentose phosphate.

## Proteins
predicted L-xylulose 5-phosphate 3-epimerase (sgbU, P37679); L-ribulose-5-phosphate 4-epimerase ulaF (ulaF, P39306); L-xylulose/3-keto-L-gulonate kinase (lyxK, P37677); L-rhamnose-proton symporter (rhaT, P27125); L-rhamnose isomerase (rhaA, P32170)

## Metabolites
Adenosine diphosphate; Adenosine triphosphate; Hydrogen Ion; L-ribulose 5-phosphate; L-xylulose; L-xylulose -5-phosphate; Xylulose 5-phosphate; β-L-lyxopyranose

## Reactions and transport
1. Transport: β-L-lyxopyranose [Periplasmic Space] + Hydrogen Ion [Periplasmic Space] => β-L-lyxopyranose [Cytosol] + Hydrogen Ion [Cytosol]; transporter: L-rhamnose-proton symporter (rhaT)
2. β-L-lyxopyranose <=> L-xylulose; catalyst: L-rhamnose isomerase (rhaA)
3. L-xylulose + Adenosine triphosphate => Adenosine diphosphate + L-xylulose -5-phosphate + Hydrogen Ion; catalyst: L-xylulose kinase (lyxK)
4. L-xylulose -5-phosphate => L-ribulose 5-phosphate; catalyst: predicted L-xylulose 5-phosphate 3-epimerase (sgbU)
5. L-ribulose 5-phosphate <=> Xylulose 5-phosphate; catalyst: L-ribulose-5-phosphate 4-epimerase ulaF (ulaF)

## Linked pathways
Pentose Phosphate (SMP0121065) via Xylulose 5-phosphate

## References
PMID 1650346, PMID 8396120, PMID 8346018, PMID 9278503, PMID 8041620, PMID 16738553, PMID 1551902, PMID 1339463, PMID 8757746, PMID 7610040